Curated chemical-gene interactions, Comparative Toxicogenomics Database (part 18 of 18)
Organism: Homo sapiens

- [amyloid beta-protein (1-40) results in decreased xenobiotic transmembrane transport] which results in decreased export of the compound, in Induced Pluripotent Stem Cells, Brain, Microvessels, Endothelial Cells (PMID 35065085)
- the compound affects xenobiotic transmembrane transport, in A549 Cells (PMID 35218280)
- [the compound affects xenobiotic transmembrane transport] which affects the export of calcein AM, in A549 Cells (PMID 35218280)
- epigallocatechin gallate affects the reaction [[the compound affects xenobiotic transmembrane transport] which affects the export of calcein AM], in A549 Cells (PMID 35218280)
- [Magnetite Nanoparticles analog results in increased xenobiotic transmembrane transport] which results in increased uptake of the compound, in B-Lymphocytes, Cell Line, Tumor (PMID 24738333)
- [Quercetin results in increased xenobiotic transmembrane transport] which results in increased uptake of the compound, in K562 Cells (PMID 21867607)
- ABCB1 protein inhibits the reaction [[Ursolic Acid affects xenobiotic transport] which results in increased import of the compound], in Ovary, Cell Line, Tumor (PMID 33009882)
- [Ursolic Acid affects xenobiotic transport] which results in increased import of the compound, in Ovary, Cell Line, Tumor (PMID 33009882)

Compound: Doxorubicin (MeSH D004317)
